golm1 (ZFIN:ZDB-GENE-040426-1060)
Organism: Danio rerio
Type: Gene Ontology causal activity model

Annotated activities:
- golm1 acts causally upstream of or within response to steroid hormone [PMID 28265462]
- golm1 has no recorded molecular function [GO_REF:0000015]